Relations of Homo sapiens GOT1L1 in HumanCyc, through Pathway Commons
The pairs below are inferred automatically from reactions and complexes. Any citations are for those, not for the pair itself.

GOT1L1 catalyses a step that follows the step catalysed by AADAT [PMID 12126930, 18620547]; AASS [PMID 235294, 1169916, 10775527]; ABAT [PMID 7851425, 11238307]; ACLY [PMID 22718913]; ACY3; ALDH4A1 [PMID 3944130, 8621661, 22516612]; ASNS [PMID 2564390]; ASPA [PMID 17194761, 18280251]; ASPDH; BCAT1 [PMID 6933702]; BCAT2 [PMID 6933702, 11170829]; CAD [PMID 19472]; CISD1 [PMID 36194135]; CTPS1 [PMID 16179339]; CTPS2 [PMID 10899599, 16179339]; D2HGDH [PMID 15070399]; FTCD [PMID 12815595]; GFPT1 [PMID 11842094]; GFPT2; GGT5 [PMID 21447318]; GLS [PMID 10719215]; GLS2 [PMID 17267261]; GMPS [PMID 8089153]; GOT2 [PMID 17442055, 21998747]; GPT [PMID 1931970].
GOT1L1 catalyses a step that follows the step catalysed by GPT2 [PMID 11863375]; IDH1 [PMID 15173171]; IDH2 [PMID 11969]; KYAT1 [PMID 15606768]; KYAT3; L2HGDH; NADSYN1 [PMID 12547821]; OPLAH [PMID 21651516]; PFAS [PMID 8110788]; PPAT [PMID 8106516]; PSAT1 [PMID 12633500]; SLC1A1 [PMID 7914198]; SLC1A2 [PMID 7521911]; SLC1A3; SLC1A6; TAT [PMID 6128088, 7999802].
GOT1L1 catalyses a step that precedes the step catalysed by AADAT [PMID 12126930, 18620547]; AASS [PMID 235294, 1169916, 10775527]; ABAT [PMID 7851425, 11238307]; ADHFE1; ADSS1 [PMID 15786719]; ADSS2 [PMID 2004783]; ALKBH1; ALKBH3; ALKBH4; ALKBH5; ALKBH7; ASNS [PMID 2564390]; ASPDH; ASPH; ASS1 [PMID 518841, 6766737]; BBOX1 [PMID 9753662]; BCAT1 [PMID 6933702]; BCAT2 [PMID 6933702, 11170829]; CAD [PMID 19472]; CISD1 [PMID 36194135]; DARS1; DARS2; EARS2; EPRS1; FPGS [PMID 8662720].
GOT1L1 catalyses a step that precedes the step catalysed by FTO; GAD1 [PMID 10673368]; GAD2 [PMID 10673368]; GCLC [PMID 9675072, 16608839]; GCLM [PMID 9675072, 16608839]; GLUL [PMID 8551033, 9359847, 19895308]; GOT2 [PMID 17442055, 21998747]; GPT [PMID 1931970]; GPT2 [PMID 11863375]; JMJD7 [PMID 29915238]; KDM3A [PMID 16603237, 27337104]; KDM5C [PMID 27337104]; KDM6B [PMID 27337104]; KDM8; KYAT1 [PMID 15606768]; KYAT3; NAGS [PMID 7126172]; PAICS [PMID 2253271]; PCK1 [PMID 2981716, 13438893]; PCK2; PHYH [PMID 8954107, 9565335, 10767344, 21683154]; PSAT1 [PMID 12633500]; RIMKLA; RIOX1 [PMID 23103944]; RIOX2 [PMID 23103944].
GOT1L1 catalyses a step that precedes the step catalysed by SLC17A6; SLC17A7; SLC17A8; SLC3A2 [PMID 7358676]; SLC7A11 [PMID 7358676]; TAT [PMID 6128088, 7999802]; TET1 [PMID 20639862, 21817016]; TMLHE [PMID 11431483]; TYW5 [PMID 20972222].